ILVBL: innate immunity interactions
Curated in InnateDB. Organism: Homo sapiens.

- ADRB2 physically associates with ILVBL (physical association). coimmunoprecipitation, epithelial cell, embryonic kidney cell line, PMID 23798571